Air-quality exposure risk as a reinforcing loop in the aftermath of a hurricane or hydrometeorological event
From the Eye of the Storm to Epidemiological Footprints After the Floods: Viral, Vector-Borne, and One Health Risks Post-Hurricane Melissa in Jamaica. Kirk O. Douglas, et al. Viruses. 2026 Jun;18(6). PMC13307775, F4

Air-quality exposure risk as a reinforcing loop in the aftermath of a hurricane or hydrometeorological event. Directional (red) arrows indicate hypothesised causal pathways linking storm damage and building moisture to grid failure, reliance on polluting energy sources, mould growth, open burning, exposure to inorganic and biological air contaminants, increased respiratory morbidity and mortality, greater healthcare burden, and delayed restoration and rebuilding. The circular arrows indicate the reinforcing structure of the system, whereby impaired recovery prolongs exposure and further intensifies air-quality-related health risks. The blue “+” symbols denote positive causal polarity, indicating that increases in one system component tend to increase the next component in the loop. Colours are illustrative and do not represent measured quantitative risk levels
